(Gal)3 (GalNAc)1 (Glc)1 (LFuc)1 (Cer)1
KEGG glycan G05498

Properties
* Mass: 997.9 (Cer)
* Composition: (Gal)3 (GalNAc)1 (Glc)1 (LFuc)1 (Cer)1

Cross-references
* CCSD
* GlyTouCan: G43944UW
* JCGGDB: JCGG-STR000456
